MNXR112803: 2,5-diamino-6-(5-phospho-D-ribitylamino)pyrimidin-4(3H)-one:NAD+ 1'-oxidoreductase

Reaction: 2,5-diamino-6-(1-D-ribitylamino)pyrimidin-4(3H)-one 5'-phosphate (MNXM1099) + NAD(+) (MNXM8) = NADH (MNXM10) + 2,5-diamino-6-hydroxy-4-(5-phosphoribosylamino)-pyrimidine (MNXM1103734) + H(+) (MNXM1)
Mass and charge balanced.
Compounds:
- 2,5-diamino-6-(1-D-ribitylamino)pyrimidin-4(3H)-one 5'-phosphate (MNXM1099; chebi:58890), C9H16N5O8P, charge -2, SMILES NC1=NC(NC[C@H](O)[C@H](O)[C@H](O)COP(=O)([O-])[O-])=C(N)C(=O)N1
- NAD(+) (MNXM8; chebi:57540), C21H26N7O14P2, charge -1, SMILES NC(=O)C1=CC=C[N+]([C@@H]2O[C@H](COP(=O)([O-])OP(=O)([O-])OC[C@H]3O[C@@H](N4C=NC5=C4N=CN=C5N)[C@H](O)[C@@H]3O)[C@@H](O)[C@H]2O)=C1
- NADH (MNXM10; chebi:57945), C21H27N7O14P2, charge -2, SMILES NC(=O)C1=CN([C@@H]2O[C@H](COP(=O)([O-])OP(=O)([O-])OC[C@H]3O[C@@H](N4C=NC5=C4N=CN=C5N)[C@H](O)[C@@H]3O)[C@@H](O)[C@H]2O)C=CC1
- 2,5-diamino-6-hydroxy-4-(5-phosphoribosylamino)-pyrimidine (MNXM1103734; chebi:58614), C9H14N5O8P, charge -2, SMILES NC1=NC(O)=C(N)C(N[C@@H]2O[C@H](COP(=O)([O-])[O-])[C@@H](O)[C@H]2O)=N1
- H(+) (MNXM1; mnx:PROTON), H, charge 1, SMILES [H+]
EC numbers: 1.1.1.302 (2,5-diamino-6-(ribosylamino)-4(3H)-pyrimidinone 5'-phosphate reductase)

The same reaction in each source database:
- KEGG R09375 (2,5-diamino-6-(5-phospho-D-ribitylamino)pyrimidin-4(3H)-one:NAD+ 1'-oxidoreductase): 2,5-Diamino-6-(5-phospho-D-ribosylamino)pyrimidin-4(3H)-one + NADH + H+ <=> 2,5-Diamino-6-(5-phospho-D-ribitylamino)pyrimidin-4(3H)-one + NAD+
- MetaCyc RXN-10057: 2,5-diamino-6-(5-phospho-D-ribitylamino)pyrimidin-4(3H)-one + NAD+ <= 2,5-diamino-6-(5-phospho-D-ribosylamino)pyrimidin-4(3H)-one + NADH + H+
- Rhea 27274: 2,5-diamino-6-(1-D-ribitylamino)pyrimidin-4(3H)-one 5'-phosphate + NAD(+) = 2,5-diamino-6-(1-D-ribosylamino)pyrimidin-4(3H)-one 5'-phosphate + NADH + H(+)
- ModelSEED rxn10504 (2,5-diamino-6-(5-phospho-D-ribitylamino)pyrimidin-4(3H)-one:NAD+ 1'-oxidoreductase; 2,5-diamino-6-(5-phospho-D-ribosylamino)pyrimidin-4(3H)-one:NAD(P)+ oxidoreductase; 2,5-diamino-6-(ribosylamino)-4(3H)-pyrimidinone 5'-phosphate reductase; 2,5-diamino-6-ribosylamino-4(3H)-pyrimidinone 5'-phosphate reductase; MJ0671 (gene name); MjaRED; R09375): NADH + H+ + 2,5-Diamino-6-(5'-phosphoribosylamino)-4-pyrimidineone = NAD + 2,5-diamino-6-ribitylamino-4(3H)-pyrimidinone 5'-phosphate
